Slitrk1: innate immunity interactions
Curated in InnateDB. Organism: Mus musculus.

- Slitrk1 interacts with Irf8 (physical association; Slitrk1 dna). chromatin immunoprecipitation array, macrophage, ascites, PMID 21731497